A pathway curated in 8 organisms.

Members:
- L-erythrulose-1-phosphate isomerase (EC 5.3.1.33), 7 proteins: L-erythrulose 1-phosphate = D-erythrulose 4-phosphate
- D-erythrulose-4-phosphate isomerase 1 (EC 5.3.1.34), 1 protein: D-erythrulose 4-phosphate = D-erythrose 4-phosphate
- D-erythrulose-4-phosphate isomerase 2 (EC 5.3.1.34), 1 protein: D-erythrulose 4-phosphate = D-erythrose 4-phosphate
- D-erythrulose kinase (EC 2.7.1.210), 1 protein: D-erythrulose + ATP = D-erythrulose 4-phosphate + ADP + H(+)
- Erythritol/L-threitol dehydrogenase (EC 1.1.1.-), 1 protein: erythritol + NAD(+) = D-erythrulose + NADH + H(+); L-threitol + NAD(+) = L-erythrulose + NADH + H(+)
- Erythritol kinase (EC 2.7.1.215), 1 protein: erythritol + ATP = D-erythritol 1-phosphate + ADP + H(+)
- D-erythritol 1-phosphate dehydrogenase (EC 1.1.1.402), 1 protein: D-erythritol 1-phosphate + NADP(+) = D-erythrulose 1-phosphate + NADPH + H(+)
- D-erythrulose 1-phosphate 3-epimerase (EC 5.1.3.38), 1 protein: D-erythrulose 1-phosphate = L-erythrulose 1-phosphate
- D-erythrulose-4-phosphate isomerase (EC 5.3.1.34), 1 protein: D-erythrulose 4-phosphate = D-erythrose 4-phosphate

Pathway: erythritol degradation (carbohydrate metabolism).
